Reaction: ATP:nicotinamide-nucleotide adenylyltransferase
KEGG reaction R03005

## Equation
ATP + Nicotinate D-ribonucleotide <=> Diphosphate + Deamino-NAD+

## Compounds
  ATP (C00002, C10H16N5O13P3)
  Diphosphate (C00013, H4P2O7)
  Deamino-NAD+ (C00857, C21H27N6O15P2)
  Nicotinate D-ribonucleotide (C01185, C11H15NO9P)

## Substrate-product pairs
  Deamino-NAD+ / Nicotinate D-ribonucleotide (RC00002)

## Pathways
  Nicotinate and nicotinamide metabolism (map00760)
  Metabolic pathways (map01100)
  Biosynthesis of cofactors (map01240)

## Modules
  NAD biosynthesis, aspartate => quinolinate => NAD (M00115)
  NAD biosynthesis, tryptophan => quinolinate => NAD (M00912)

## Enzymes
  nicotinamide-nucleotide adenylyltransferase (EC 2.7.7.1)
  nicotinate-nucleotide adenylyltransferase (EC 2.7.7.18)

## Orthologs
  nicotinamide-nucleotide adenylyltransferase (nadM, K00952)
  nicotinate-nucleotide adenylyltransferase (nadD, K00969): E. coli nadD
  nicotinamide mononucleotide adenylyltransferase (NMNAT, K06210): human NMNAT2, NMNAT3, NMNAT1; budding yeast NMA2, NMA1; Arabidopsis NMNAT
  HTH-type transcriptional regulator, transcriptional repressor of NAD biosynthesis genes (nadR, K06211): E. coli nadR
  bifunctional NMN adenylyltransferase/nudix hydrolase (nadM, K13522)
  nicotinamide-nucleotide adenylyltransferase (POF1, K19785): budding yeast POF1

## Cross-references
  RHEA: 22863
